The Ras-Erk-ETS-Signaling Pathway Is a Drug Target for Longevity.
The Ras-Erk-ETS-Signaling Pathway Is a Drug Target for Longevity. Cathy Slack, et al. Cell. 2015 Jul 2;162(1):72-83. PMC4518474, F1
